Text mining of the figure suggests these Homo sapiens genes: CCR1

Caption: A proposed model for SA-induced chilling tolerance in coordination with CBF-responsive pathway in watermelon plants.
Paper: Redox Signaling and CBF-Responsive Pathway Are Involved in Salicylic Acid-Improved Photosynthesis and Growth under Chilling Stress in Watermelon. Fei Cheng, et al. Front Plant Sci. 2016;7:1519. PMC5056192, F9
Pathway figure: A proposed model for SA-induced chilling tolerance in coordination with CBF-responsive pathway in watermelon plants
